GOSR2: innate immunity interactions
Curated in InnateDB. Organism: Homo sapiens.

APP interacts with GOSR2 (physical association). protein array, PMID 21832049